Globoside Globo-H (d18:0)
=========================

SwissLipids class SLM:000758209.
Synonyms: alpha-L-Fuc-(1->2)-beta-D-Gal-(1->3)-beta-D-GalNAc-(1->3)-alpha-D-Gal-(1->4)-beta-D-Gal-(1->4)-beta-D-Glc-(1<->1)-N-acylsphinganine
Parent class: Globoside Globo-H
Formula: C57H101N2O32R
SMILES: O([C@@H]1[C@H](O[C@@H](OC[C@@H]([C@@H](CCCCCCCCCCCCCCC)O)NC(*)=O)[C@@H]([C@H]1O)O)CO)[C@H]2[C@@H]([C@H]([C@H]([C@H](O2)CO)O[C@@H]3[C@@H]([C@H]([C@H]([C@H](O3)CO)O)O[C@H]4[C@@H]([C@H]([C@H]([C@H](O4)CO)O)O[C@H]5[C@@H]([C@H]([C@H]([C@H](O5)CO)O)O)O[C@@H]6O[C@H]([C@H]([C@H]([C@@H]6O)O)O)C)NC(=O)C)O)O)O
ChEBI: CHEBI:140716
Lipid structures in the class: 85